Reaction: UDP (MNXM1102128) + a lactosylceramide (MNXM1108013) = UDP-alpha-D-galactose (MNXM1104754) + a beta-D-glucosyl-N-acylsphingosine (MNXM1371168)
Not balanced or not checked.
Compounds:
- UDP (MNXM1102128; chebi:58223), C9H11N2O12P2, charge -3, SMILES O=C1C=CN([C@@H]2O[C@H](COP(=O)([O-])OP(=O)([O-])[O-])[C@@H](O)[C@H]2O)C(=O)N1
- a lactosylceramide (MNXM1108013; metacycM:Lactosyl-Ceramides), C31H56NO13*, charge 0, SMILES [*]C(=O)N[C@@H](CO[C@@H]1O[C@H](CO)[C@@H](O[C@@H]2O[C@H](CO)[C@H](O)[C@H](O)[C@H]2O)[C@H](O)[C@H]1O)[C@H](O)/C=C/CCCCCCCCCCCCC
- UDP-alpha-D-galactose (MNXM1104754; chebi:66914), C15H22N2O17P2, charge -2, SMILES O=C1C=CN([C@@H]2O[C@H](COP(=O)([O-])OP(=O)([O-])O[C@H]3O[C@H](CO)[C@H](O)[C@H](O)[C@H]3O)[C@@H](O)[C@H]2O)C(=O)N1
- a beta-D-glucosyl-N-acylsphingosine (MNXM1371168; metacycM:Glucosyl-acyl-sphingosines), C25H46NO8*, charge 0, SMILES [*]C(=O)N[C@@H](CO[C@@H]1O[C@H](CO)[C@@H](O)[C@H](O)[C@H]1O)[C@H](O)/C=C/CCCCCCCCCCCCC

The same reaction in each source database:
- MetaCyc: UDP-alpha-D-galactose + a beta-D-glucosyl-N-acylsphingosine => a lactosylceramide + H+ + UDP

Names: glucosylceramide beta-1,4-galactosyltransferase
EC numbers: 2.4.1.274 (glucosylceramide beta-1,4-galactosyltransferase)
Source identifiers: MetaCyc RXN-12119
MetaNetX MNXR192131
